CIB1: innate immunity interactions
Curated in InnateDB. Organism: Homo sapiens.

CIB1 interacts with PRKDC (physical association). affinity chromatography technology, PMID 15190070; coimmunoprecipitation, epithelial cell, large cell lung cancer cell line, PMID 15190070
TERT interacts with CIB1 (physical association). affinity chromatography technology, PMID 15190070; two hybrid, PMID 15190070; pull down, epithelial cell, large cell lung cancer cell line, PMID 15190070